Candidate Homo sapiens genes, from OCR of the figure and alias matching: PLCB2, PLCD3, MAPK10, PLCE1, PLCB3, PLCB1, PLCZ1, PLCB4, MAPK12, MAPK13, MAPK8, MAPK9, PLCD4, PLCD1, MAPK3, PLCG1, MAPK11, MAPK1, PLCG2, MAPK14

Caption: The differential stimulation of the units of the receptor heteromers determines the predominant signalling pathway and the consequent changes in neuronal excitability and gene transcription, with implications for plastic changes in the glutamatergic synapse, such as phosphorylation and recruitment of AMPA receptors (AMPARs) to the postsynaptic density. Under conditions of weak glutamatergic neurotransmission, there is a predominant effect of D2 receptor (D2R) signalling, with decreased neuronal excitability and gene transcription. Under conditions of strong glutamatergic neurotransmission, which is associated with adenosine release, there is a potent stimulation of metabotropic glutamate mGlu5 receptors (mGlu5Rs) and adenosine A2A receptors (A2ARs), which dampens D2R signalling through intramembrane receptor interactions and favors increased neuronal excitability and gene transcription (see text). In black and red, stimulatory and inhibitory effects, respectively. VDCC, voltage-dependent calcium channel; MAPK, mitogen activated protein kinases; PKA, protein kinase A; PLC, phospholipase C; PP-2B, protein phosphatase 2B or calcineurin.
Paper: Neurotransmitter receptor heteromers and their integrative role in ‘local modules’: The striatal spine module. Sergi Ferré, et al. Brain Res Rev. ;55(1):55-67. PMC2039920, Figure 2
Pathway figure: Neurotransmitter receptor heteromers and their integrative role in ‘local modules’: The striatal spine module
